Organism: Homo sapiens
Source: DisGeNet, disease

Members (203):
1. ABCB7, ABL1, ACSL6, ADAMTS13, AK1, ALAS2, ALDOA, AMN, ANK1, ANKRD26, ANKRD34A, ANKRD35, ARHGAP26, ASXL1, ATRX, BAAT, BCOR, BCORL1, BRAF, BRCA1, BRCA2, BRIP1, CALR, CBL, CBLB, CBLC, CD36, CD59, CDAN1, CDIN1, CDKN2A, CEBPA, COX4I2, CSF3R, CTC1, CUBN, CUX1, CXCR4, CYCS, DHFR, DKC1, DNAJC21, DNMT3A, ELANE, ENO1, EPB41, EPB42, EPHX1, ERCC4, ERCC6L2
2. EZH2, FANCA, FANCB, FANCC, FANCD2, FANCE, FANCF, FANCG, FANCI, FANCL, FANCM, FBXW7, FCGR3B, FLT3, G6PC3, G6PD, GATA1, GCLC, GFI1, GLRX5, GNAS, GNRHR2, GPI, GPX1, GSR, GSS, HAX1, HBA2, HBB, HBD, HBG1, HBG2, HEPH, HK1, HOXA11, HRAS, IDH1, IDH2, IFNG, IKZF1, IRF1, ITGA10, ITGA2B, ITGB3, JAK2, JAK3, KDM6A, KIF23, KIT, KLF1
3. KMT2A, KRAS, LAT, LIX1L, LPIN2, MASTL, MPIG6B, MTR, MTRR, MYD88, MYH9, Mgu, NBN, NF1, NHP2, NOP10, NOTCH1, NPM1, NRAS, NT5C3A, NUDT1, PALB2, PDGFRA, PEX11B, PFKM, PHF6, PIAS3, PIEZO1, PIGA, PIGT, PKLR, POLR3GL, PRKG1, PTEN, PTPN11, PUS1, RAC2, RAD21, RAD51C, RBM8A, RHAG, RPL11, RPL13, RPL15, RPL18, RPL19, RPL26, RPL27, RPL31, RPL35A
4. RPL5, RPL9P8, RPS10, RPS14, RPS17, RPS19, RPS24, RPS26, RPS27, RPS28, RPS29, RPS7, RTEL1, RUNX1, SAMD9, SAMD9L, SBDS, SEC23B, SETBP1, SF3B1, SH3BP1, SLC11A2, SLC19A2, SLC25A38, SLC2A1, SLC34A1, SLX4, SMC1A, SMC3, SPTA1, SRP72, SRSF2, STAG2, TAFAZZIN, TET2, TINF2, TMPRSS6, TP53, TPI1, TSR2, TUBB1, TXNIP, U2AF1, UBE2T, USB1, USP18, VPS45, WIPF1, WRAP53, WT1
5. WWTR1, YARS2, ZRSR2

Category: Cytopenia